10-Carboxychrysanthemic acid <=> Pyrethric acid
KEGG reaction R13659

[Equation]
10-Carboxychrysanthemic acid <=> Pyrethric acid

[Substrate-product pairs]
* 10-Carboxychrysanthemic acid / Pyrethric acid (RC00460)

[Pathways]
* alpha-Linolenic acid metabolism (map00592)
* Biosynthesis of secondary metabolites (map01110)

[Orthologs]
* 10-carboxychrysanthemic acid 10-methyltransferase (CCMT, K29099)

[Comment]
* 10-carboxychrysanthemic acid 10-methyltransferase
* unclear reaction

[References]
* Xu H et al. Pyrethric acid of natural pyrethrin insecticide: complete pathway elucidation and reconstitution in Nicotiana benthamiana. New Phytol 223:751-765 (2019) PMID:30920667
